Chd7 (MGI:MGI:2444748)
GO-CAM causal activity model. Organism: Mus musculus.

Annotated activities:
- Chd7 has RNA polymerase II cis-regulatory region sequence-specific DNA binding [direct assay: PMID 23319608]
- Chd7 acts causally upstream of or within blood vessel development [mutant phenotype: PMID 16207732]
- Chd7 acts causally upstream of or within female genitalia development (results in development of vagina) [mutant phenotype: PMID 16207732]
- Chd7 acts causally upstream of or within adult heart development (results in development of interventricular septum) [mutant phenotype: PMID 16207732]
- Chd7 acts causally upstream of or within semicircular canal morphogenesis [genetic interaction: PMID 19855134]
- Chd7 acts causally upstream of or within heart morphogenesis [mutant phenotype: PMID 16207732]
- Chd7 acts causally upstream of or within right ventricular compact myocardium morphogenesis [mutant phenotype: PMID 26102480]
- Chd7 acts causally upstream of or within innervation (occurs in heart) [mutant phenotype: PMID 26102480]
- Chd7 acts causally upstream of or within locomotory behavior [mutant phenotype: PMID 10932191]
- Chd7 acts causally upstream of or within epithelium development (results in development of main olfactory bulb) [mutant phenotype: PMID 19279158]
- Chd7 acts causally upstream of or within ear morphogenesis [mutant phenotype: PMID 10932191]
- Chd7 acts causally upstream of or within aorta morphogenesis [mutant phenotype: PMID 26102480]
- Chd7 acts causally upstream of or within cardiac septum morphogenesis [mutant phenotype: PMID 26102480]
- Chd7 acts causally upstream of or within blood vessel remodeling (occurs in branchial arch artery) [mutant phenotype: PMID 26102480]
- Chd7 acts causally upstream of or within tissue remodeling (occurs in outflow tract) [mutant phenotype: PMID 26102480]
- Chd7 acts causally upstream of or within olfactory nerve development [mutant phenotype: PMID 19279158]
- Chd7 acts causally upstream of or within atrioventricular canal development [mutant phenotype: PMID 26102480]
- Chd7 acts causally upstream of or within olfactory behavior [mutant phenotype: PMID 19279158]
- Chd7 acts causally upstream of or within ventricular trabecula myocardium morphogenesis [mutant phenotype: PMID 26102480]
- Chd7 acts causally upstream of or within regulation of release of sequestered calcium ion into cytosol by sarcoplasmic reticulum [mutant phenotype: PMID 26102480]
- Chd7 acts causally upstream of or within inner ear morphogenesis [mutant phenotype: PMID 15353999]
- Chd7 acts causally upstream of or within positive regulation of transcription by RNA polymerase II (input Robo2; input Slit2; input Sema3c; input Sema3a; input Trdn; input Cacng7; input Slitrk6; input Slitrk5; input Ryr3; input Cacna1e; input Casq2; input Cacna2d3) [mutant phenotype: PMID 26102480]
- Chd7 acts causally upstream of or within embryonic hindlimb morphogenesis (results in morphogenesis of foot) [mutant phenotype: PMID 16207732]
- Chd7 acts causally upstream of or within chromatin remodeling (occurs in heart) [mutant phenotype: PMID 26102480]
- Chd7 acts causally upstream of or within nose development (results in development of primary choana) [mutant phenotype: PMID 16207732]
- Chd7 acts causally upstream of or within sensory perception of sound [mutant phenotype: PMID 10932191]
- Chd7 acts causally upstream of or within positive regulation of multicellular organism growth [mutant phenotype: PMID 16207732]
- Chd7 acts causally upstream of or within blood circulation [mutant phenotype: PMID 16207732]
- Chd7 acts causally upstream of or within adult walking behavior [mutant phenotype: PMID 16207732]
- Chd7 acts causally upstream of or within aorta development [mutant phenotype: PMID 26102480]
- Chd7 acts causally upstream of or within in utero embryonic development [mutant phenotype: PMID 16207732]
- Chd7 acts causally upstream of or within roof of mouth development (results in development of primary palate) [mutant phenotype: PMID 16207732]
- Chd7 acts causally upstream of or within regulation of neurogenesis [mutant phenotype: PMID 19279158]
- Chd7 acts causally upstream of or within response to bacterium [expression pattern: PMID 23012479]
- Chd7 acts causally upstream of or within olfactory bulb development [mutant phenotype: PMID 19279158]
- Chd7 acts causally upstream of or within artery morphogenesis [genetic interaction: PMID 19855134]
- Chd7 acts causally upstream of or within camera-type eye development (results in development of eye) [mutant phenotype: PMID 16207732]
- Chd7 has promoter-specific chromatin binding; input Sema3c; occurs in heart [direct assay: PMID 26102480]
- Chd7 has protein binding; input Plxna2 [physical interaction: PMID 23319608]
Other statements:
- Chd7 (located in nucleus (part of heart)) [direct assay: PMID 26102480]